Xylene degradation

ModelSEED model template for Gram-positive bacteria, version 7. Each reaction is followed by the functional roles that bring it into a model.

NADH + O2 + H+ + p-Cymene => H2O + NAD + p-Cumic alcohol (rxn03578; conditional)
NAD + p-Cumic alcohol <=> NADH + H+ + Cuminaldehyde (rxn03547; gapfilling)
H2O + NAD + Cuminaldehyde <=> NADH + 2 H+ + p-Cumate (rxn03550; conditional)
NADH + O2 + H+ + p-Cumate => NAD + cis-2,3-Dihydroxy-2,3-dihydro-p-cumate (rxn03561; conditional)
NAD + cis-2,3-Dihydroxy-2,3-dihydro-p-cumate <=> NADH + H+ + 2,3-Dihydroxy-p-cumate (rxn03555; conditional)
O2 + 2,3-Dihydroxy-p-cumate => H+ + 2-Hydroxy-3-carboxy-6-oxo-7-methylocta-2,4-dienoate (rxn03562; gapfilling)
H+ + 2-Hydroxy-3-carboxy-6-oxo-7-methylocta-2,4-dienoate => CO2 + 2-Hydroxy-6-oxo-7-methylocta-2,4-dienoate (rxn03678; conditional)
H2O + 2-Hydroxy-6-oxo-7-methylocta-2,4-dienoate <=> H+ + Oxopent-4-enoate + Isobutyrate (rxn03665; conditional)
NADH + O2 + H+ + p-Xylene => H2O + NAD + 4-Tolylcarbinol (rxn03600; conditional)
NAD + 4-Tolylcarbinol <=> NADH + H+ + p-Tolualdehyde (rxn03594; conditional)
H2O + NADP + p-Tolualdehyde <=> NADPH + 2 H+ + Toluate (rxn03601; conditional)
NADH + O2 + H+ + Toluate => NAD + 4-Methylcyclohexa-3,5-diene-1,2-cis-diol-1-carboxylic acid (rxn03602; conditional)
NAD + 4-Methylcyclohexa-3,5-diene-1,2-cis-diol-1-carboxylic acid => NADH + CO2 + 4-Methylcatechol (rxn03604; conditional)
O2 + 4-Methylcatechol => H+ + 2-Hydroxy-5-methyl-cis,cis-muconic semialdehyde (rxn03607; conditional)
H2O + NAD + 2-Hydroxy-5-methyl-cis,cis-muconic semialdehyde <=> NADH + 2 H+ + 2-Hydroxy-5-methyl-cis,cis-muconate (rxn03654; conditional)
2-Hydroxy-5-methyl-cis,cis-muconate <=> 2-Oxo-5-methyl-cis-muconate (rxn03690; conditional)
H+ + 2-Oxo-5-methyl-cis-muconate => CO2 + 2-Hydroxy-cis-hex-2,4-dienoate (rxn03675; conditional)
H2O + 2-Hydroxy-cis-hex-2,4-dienoate <=> 4-Hydroxy-2-oxohexanoate (rxn04095; conditional)
Pyruvate + Propanal <=> 4-Hydroxy-2-oxohexanoate (rxn03610; conditional)
NADH + O2 + H+ + o-Xylene => H2O + NAD + 2-Methylbenzyl alcohol (rxn03742; conditional)
NAD + 2-Methylbenzyl alcohol <=> NADH + H+ + o-Tolualdehyde (rxn03650; conditional)
H2O + NADP + o-Tolualdehyde <=> NADPH + 2 H+ + o-Toluate (rxn03934; conditional)
NADH + O2 + H+ + o-Toluate => NAD + 1,2-Dihydroxy-6-methylcyclohexa-3,5-dienecarboxylate (rxn03728; conditional)
NAD + 1,2-Dihydroxy-6-methylcyclohexa-3,5-dienecarboxylate => NADH + CO2 + 3-Methylcatechol (rxn03625; conditional)
O2 + 3-Methylcatechol => H+ + 2-Hydroxy-6-oxo-hept-2,4-dienoate (rxn02861; conditional)
Acetate + H+ + Oxopent-4-enoate <=> H2O + 2-Hydroxy-6-oxo-hept-2,4-dienoate (rxn03486; conditional)
NADH + O2 + H+ + m-Xylene => H2O + NAD + 3-methylbenzylalcohol (rxn03743; conditional)
NAD + 3-methylbenzylalcohol <=> NADH + H+ + m-Tolualdehyde (rxn03649; conditional)
H2O + NADP + m-Tolualdehyde <=> NADPH + 2 H+ + m-toluate (rxn03935; conditional)
NADH + O2 + H+ + m-toluate => NAD + 1,2-Dihydroxy-3-methylcyclohexa-3,5-dienecarboxylate (rxn03936; conditional)
NAD + 1,2-Dihydroxy-3-methylcyclohexa-3,5-dienecarboxylate => NADH + CO2 + 3-Methylcatechol (rxn03620; conditional)
NADPH + O2 + H+ + Toluate => NADP + 4-Methylcyclohexa-3,5-diene-1,2-cis-diol-1-carboxylic acid (rxn03603; conditional)
NADP + 4-Methylcyclohexa-3,5-diene-1,2-cis-diol-1-carboxylic acid => NADPH + CO2 + 4-Methylcatechol (rxn03605; conditional)
H2O + 2-Hydroxy-5-methyl-cis,cis-muconic semialdehyde <=> Formate + H+ + 2-Hydroxy-cis-hex-2,4-dienoate (rxn04096; conditional)